EC 1.3.1.119: chlorobenzene dihydrodiol dehydrogenase (BRENDA)
Reaction: (1R,2R)-3-chlorocyclohexa-3,5-diene-1,2-diol + NAD+ = 3-chlorocatechol + NADH + H+
Class: Oxidoreductases > Acting on the CH-CH group of donors > With NAD+ or NADP+ as acceptor
Synonyms: 3,6-dichlorobenzene DDH, cbzB, CDD, chlorobenzene cis-dihydrodiol dehydrogenase, cis-chlorobenzene dihydrodiol dehydrogenase, TcbB, tecB
KEGG pathways: Benzoate degradation; Chlorocyclohexane and chlorobenzene degradation; Microbial metabolism in diverse environments
MetaCyc pathways: 1,2,4-trichlorobenzene degradation; 1,2-dichlorobenzene degradation; 1,3-dichlorobenzene degradation; 1,4-dichlorobenzene degradation; 2,4-dichlorotoluene degradation; 2,5-dichlorotoluene degradation; 3,4-dichlorotoluene degradation; 3-chlorotoluene degradation I; benzene degradation I (aerobic); chlorobenzene degradation

Raschke, H.; Fleischmann, T.; Van Der Meer, J.R.; Kohler, H.P. cis-chlorobenzene dihydrodiol dehydrogenase (TcbB) from Pseudomonas sp. strain P51, expressed in Escherichia coli DH5alpha(pTCB149), catalyzes enantioselective dehydrogenase reactions (1999), Appl. Environ. Microbiol., 65, 5242-5246 .
Organisms: Pseudomonas sp. P51
Protein: Q52387
Substrates and products: (+)-cis-2',3'-dihydroxy-2',3'-dihydro-2-chlorobiphenyl + NAD+ -> 2,3-dihydroxy-2'-chlorobiphenyl + NADH + H+; (+)-cis-2',3'-dihydroxy-2',3'-dihydro-3-chlorobiphenyl + NAD+ -> 2,3-dihydroxy-3'-chlorobiphenyl + NADH + H+; (+)-cis-2',3'-dihydroxy-2',3'-dihydro-4-chlorobiphenyl + NAD+ -> 2,3-dihydroxy-4'-chlorobiphenyl + NADH + H+; (1S)-1-indanol + NAD+ -> 1-indanone + NADH + H+ (with racemic 1-indanol, the enzyme enantioselectively transforms the (1S) enantiomer to 1-indanone); cis-(1R,2S)-1,2-dihydroxy-1,2,3,4-tetrahydronaphthalene + NAD+ -> 1,2-dihydroxy-3,4-dihydronaphthalene + NADH + H+ (the enzyme oxidizes both enantiomers of cis-1,2-dihydroxy-1,2,3,4-tetrahydronaphthalene, but oxidation of the cis-(1S,2R) enantiomer is delayed until the cis-(1R,2S) enantiomer is completely depleted); cis-(1R,2S)-1,2-indandiol + NAD+ -> 1,2-indenediol + NADH + H+ (no activity with the cis-(1S,2R) enantiomer); cis-(1S,2R)-1,2-dihydroxy-1,2,3,4-tetrahydronaphthalene + NAD+ -> 1,2-dihydroxy-3,4-dihydronaphthalene + NADH + H+ (the enzyme oxidizes both enantiomers of cis-1,2-dihydroxy-1,2,3,4-tetrahydronaphthalene, but oxidation of the cis-(1S,2R) enantiomer is delayed until the cis-(1R,2S) enantiomer is completely depleted); cis-toluene dihydrodiol + NAD+ -> 3-methylcatechol + NADH + H+; the enzyme also acts as an alcohol dehydrogenase
Cloning: expression in Escherichia coli DH5a(pTCB149)
Names used: CDD; cis-chlorobenzene dihydrodiol dehydrogenase; TcbB

Pollmann, K.; Beil, S.; Pieper, D.H. Transformation of chlorinated benzenes and toluenes by Ralstonia sp. strain PS12 tecA (tetrachlorobenzene dioxygenase) and tecB (chlorobenzene dihydrodiol dehydrogenase) gene products (2001), Appl. Environ. Microbiol., 67, 4057-4063 .
Organisms: Cupriavidus sp. PS12
Protein: tecB (O69264)
Cloning: the tecB gene is cloned together with the tecA gene into Escherichia coli DH5alpha
Names used: tecB

Spiess, E.; Goerisch, H. Purification and characterization of chlorobenzene cis-dihydrodiol dehydrogenase from Xanthobacter flavus 14p1 (1996), Arch. Microbiol., 165, 201-205 .
Organisms: Xanthobacter flavus, Xanthobacter flavus DSM 10330
Substrates and products: 3,4-dichlorobenzene cis-dihydrodiol + NAD+ -> 3,4-dichlorocatechol + NADH + H+ (activity is 30% compared to the activity with benzene cis-dihydrodiol) [Xanthobacter flavus, Xanthobacter flavus DSM 10330]; 3,5-dichlorobenzene cis-dihydrodiol + NAD+ -> 3,5-dichlorocatechol + NADH + H+ (activity is 195% compared to the activity with benzene cis-dihydrodiol) [Xanthobacter flavus, Xanthobacter flavus DSM 10330]; 3,6-dichlorobenzene cis-dihydrodiol + NAD+ -> 3,6-dichlorocatechol + NADH + H+ (activity is 60% compared to the activity with benzene cis-dihydrodiol) [Xanthobacter flavus, Xanthobacter flavus DSM 10330]; 3,6-dimethylbenzene cis-dihydrodiol + NAD+ -> 3,6-dimethylcatechol + NADH + H+ (activity is 105% compared to the activity with benzene cis-dihydrodiol) [Xanthobacter flavus, Xanthobacter flavus DSM 10330]; 3-chlorobenzene cis-dihydrodiol + NAD+ -> 3-chlorocatechol + NADH + H+ (activity is 170% compared to the activity with benzene cis-dihydrodiol) [Xanthobacter flavus, Xanthobacter flavus DSM 10330]; 3-fluorobenzene cis-dihydrodiol + NAD+ -> 3-fluorocatechol + NADH + H+ (activity is 145% compared to the activity with benzene cis-dihydrodiol) [Xanthobacter flavus]; 3-methylbenzene cis-dihydrodiol + NAD+ -> 3-methylcatechol + NADH + H+ (activity is 185% compared to the activity with benzene cis-dihydrodiol) [Xanthobacter flavus]; benzene cis-dihydrodiol + NAD+ -> catechol + NADH + H+ [Xanthobacter flavus]
Cofactors: NAD+ (the enzyme accepts also NADP+ as cosubstrate. The activity with NADP+ is reduced to 14% of that with NAD+) [Xanthobacter flavus]; NADP+ (the activity with NADP+ is reduced to 14% of that with NAD+) [Xanthobacter flavus]
Inhibitors (-): 8-hydroxyquinoline (1 mM, 54% inhibition) [Xanthobacter flavus]; HgCl2 (0.1 mM, complete loss of activity, most potent inhibitor) [Xanthobacter flavus]; KCN (1 mM, 26% inhibition) [Xanthobacter flavus]; no inhibition by EDTA, 2,2-dipyridyl, and 1,10-phenanthroline [Xanthobacter flavus]
KM: 0.005 mM for NAD+ (pH 8.0, 30°C, cosubstrate: 3,6-dichlorobenzene cis-dihydrodiol) [Xanthobacter flavus]; 0.02 mM for NAD+ (pH 8.0, 30°C, cosubstrate: benzene cis-dihydrodiol) [Xanthobacter flavus]; 0.21 mM for 3,6-dichlorobenzene cis-dihydrodiol (pH 8.0, 30°C) [Xanthobacter flavus]; 0.78 mM for benzene cis-dihydrodiol (pH 8.0, 30°C) [Xanthobacter flavus]
kcat: 14.5 s-1 for 3,6-dichlorobenzene cis-dihydrodiol (pH 8.0, 30°C) [Xanthobacter flavus]; 14.5 s-1 for NAD+ (pH 8.0, 30°C, cosubstrate: 3,6-dichlorobenzene cis-dihydrodiol) [Xanthobacter flavus]; 27.8 s-1 for benzene cis-dihydrodiol (pH 8.0, 30°C) [Xanthobacter flavus]; 27.8 s-1 for NAD+ (pH 8.0, 30°C, cosubstrate: benzene cis-dihydrodiol) [Xanthobacter flavus]
Specific activity: 32 µmol/min/mg (substrate: 3,6-dichlorobenzene cis-dihydrodiol, pH 8.0, 30°C) [Xanthobacter flavus]; 63 µmol/min/mg (substrate: benzene cis-dihydrodiol, pH 8.0, 30°C) [Xanthobacter flavus]
Subunits: homotetramer (4 * 26500, SDS-PAGE) [Xanthobacter flavus]
Molecular weight: 110000 Da (gel filtration) [Xanthobacter flavus]
pI: 5.4 [Xanthobacter flavus]
pH stability: 6 (optimum stability at 4°C) [Xanthobacter flavus]
Names used: 3,6-dichlorobenzene DDH [Xanthobacter flavus]

Sommer, C.; Goerisch, H. Enzymology of the degradation of (di)chlorobenzenes by Xanthobacter flavus 14p1 (1997), Arch. Microbiol., 167, 384-391 .
Organisms: Xanthobacter flavus, Xanthobacter flavus DSM 10330
Cofactors: NAD+ [Xanthobacter flavus]
Source tissue: culture condition:chlorobenzene-grown cell [Xanthobacter flavus]
Names used: chlorobenzene cis-dihydrodiol dehydrogenase [Xanthobacter flavus]

Pollmann, K.; Kaschabek, S.; Wray, V.; Reineke, W.; Pieper, D.H. Metabolism of dichloromethylcatechols as central intermediates in the degradation of dichlorotoluenes by Ralstonia sp. strain PS12 (2002), J. Bacteriol., 184, 5261-5274 .
Organisms: Cupriavidus sp. PS12
Protein: tecB (O69264)
Function: metabolism the enzyme is involved in the metabolism of chlorinated toluenes

Pollmann, K.; Wray, V.; Pieper, D.H. Chloromethylmuconolactones as critical metabolites in the degradation of chloromethylcatechols recalcitrance of 2-chlorotoluene (2005), J. Bacteriol., 187, 2332-2340 .
Organisms: Cupriavidus sp. PS12
Substrates and products: 3-chloro-5-methylbenzene dihydrodiol + NAD+ -> 3-chloro-5-methylcatechol + NADH + H+; 5-chloro-3-methylbenzene dihydrodiol + NAD+ -> 5-chloro-3-methylcatechol + NADH + H+
Function: metabolism (the enzyme is involved in the metabolism of chloromethylcatechols)
Cloning: expression in Escherichia coli DH5alpha
Names used: tecB

Werlen, C.; Kohler, H.P.; van der Meer, J.R. The broad substrate chlorobenzene dioxygenase and cis-chlorobenzene dihydrodiol dehydrogenase of Pseudomonas sp. strain P51 are linked evolutionarily to the enzymes for benzene and toluene degradation (1996), J. Biol. Chem., 271, 4009-4016 .
Organisms: Pseudomonas sp. P51
Protein: Q52387
Function: evolution (cis-chlorobenzene dihydrodiol dehydrogenase of Pseudomonas sp. P51 is linked evolutionarily to the enzymes for benzene and toluene degradation)
Subunits: x * 22000, SDS-PAGE; x * 33100, calculated from sequence
Cloning: all open reading frames from the tcbAB cluster are cloned in the expression vector pET8c under transcriptional control of the T7 promoter in Escherichia coli BL21(DE3)
Names used: cis-chlorobenzene dihydrodiol dehydrogenase; TcbB

Kunze, M.; Zerlin, K.F.; Retzlaff, A.; Pohl, J.O.; Schmidt, E.; Janssen, D.B.; Vilchez-Vargas, R.; Pieper, D.H.; Reineke, W. Degradation of chloroaromatics by Pseudomonas putida GJ31 assembled route for chlorobenzene degradation encoded by clusters on plasmid pKW1 and the chromosome (2009), Microbiology, 155, 4069-4083 .
Organisms: Pseudomonas putida GJ31
Protein: cbzB (Q49KD4)
Function: metabolism (the enzyme is involved in the degradative pathway for chlorobenzene)
Names used: cbzB